L-alanin-3-yl L-histidin-5-yl S-oxide (cpd36007) in ModelSEED biochemistry

formula C9H14N4O5S, charge 0, mass 290.293; SMILES [NH3+][C@@H](Cc1[nH]cnc1S(=O)C[C@H]([NH3+])C(=O)[O-])C(=O)[O-]; InChIKey CHVJBWUZNCGHCS-VCNVLXLASA-N

Synonyms: (2R)-2-azaniumyl-3-({4-[(2S)-2-azaniumyl-2-carboxylatoethyl]-1H-imidazol-5-yl}sulfinyl)propanoate; L-alanin-3-yl L-histidin-5-yl sulfoxide; S-(5-L-histidyl)-L-cysteine sulfoxide dizwitterion

MetaCyc CPD-17029; ChEBI 82728

Formed in:
- O2 + L-Cysteine + L-Histidine => H2O + L-alanin-3-yl L-histidin-5-yl S-oxide (rxn41611, EC 1.14.99.52)
Consumed in:
- L-alanin-3-yl L-histidin-5-yl S-oxide => H2O + Pyruvate + mercaptohistidine (rxn45150)